Regulated entity: YARS1
Type: protein
Organism: Homo sapiens
Identifier: P54577
Protein name: Tyrosine--tRNA ligase, cytoplasmic

Curated causal relations that act on it:
- ATF4 (Cyclic AMP-dependent transcription factor ATF-4) increases the expression of YARS1 by transcriptional regulation.
  Evidence (PMID 33384352; Homo sapiens): QRICH1 promotes the expression of translation-related genes. our combined ChIP-seq and RNA-seq analyses identified that QRICH1 and ATF4 were enriched at the promoters of these specific tRNA synthetases, and that ER stress positively regulated their transcription (Fig. 4I). Together, these findings suggest that QRICH1 and ATF4 modulate tRNA metabolic processes to promote secreted protein synthesis during ER stress.
- QRICH1 (Transcriptional regulator QRICH1) increases the expression of YARS1 by transcriptional regulation.
  Evidence (PMID 33384352; Homo sapiens): QRICH1 promotes the expression of translation-related genes. our combined ChIP-seq and RNA-seq analyses identified that QRICH1 and ATF4 were enriched at the promoters of these specific tRNA synthetases, and that ER stress positively regulated their transcription (Fig. 4I). Together, these findings suggest that QRICH1 and ATF4 modulate tRNA metabolic processes to promote secreted protein synthesis during ER stress.